Kinetic measurements of one enzymatic reaction
Escherichia coli: ketol-acid reductoisomerase (EC 1.1.1.86), ilvC (P05793). Source: Probing the mechanism of the bifunctional enzyme ketol-acid reductoisomerase by site-directed mutagenesis of the active site (PMID 15654896).
  - reverse direction; cofactor Mg2+
  - reverse direction; cofactor Mg2+; rate law Michaelis-Menten; recombinant; pH 8, 37 °C; kcat 3.511 ± 0.152 s^-1, kcat/Km(3-Hydroxy-3-methyl-2-oxobutanoate) 1.32e+04 ± 1201 M^-1 s^-1, concentration(Mg2+) 0.01 M, Km(3-Hydroxy-3-methyl-2-oxobutanoate) 0.00027 ± 3e-05 M, Vmax 5.902e-05 ± 2.55e-06 katal g^-1, concentration(NADPH) 0.00022 M
Escherichia coli: ketol-acid reductoisomerase (EC 1.1.1.86), ilvC (P05793). Source: Mechanism of ketol acid reductoisomerase -- steady-state analysis and metal ion requirement (PMID 2653423).
  - reverse direction; cofactor Mg2+; rate law Sequential; recombinant; 25 °C; Ki(3-Hydroxy-3-methyl-2-oxobutanoate) 0.00011 ± 1e-08 M, Km(NADPH) 1.4e-05 ± 1e-08 M, kcat 37 ± 0.01 s^-1, Ki(NADPH) 6.3e-06 ± 1e-08 M, concentration(Mg2+) 0.004 M, Km(3-Hydroxy-3-methyl-2-oxobutanoate) 0.00024 ± 8e-08 M
  - reverse direction; cofactor Mn2+; rate law Sequential; recombinant; 25 °C; Km(Mn2+) 1.1e-05 M, Km(3-Hydroxy-3-methyl-2-oxobutanoate) 0.00025 M, concentration(NADPH) 0.00012 M, kcat 41 s^-1, concentration(Mn2+) 1e-06 to 0.001 M
  - reverse direction; cofactor Mg2+; rate law Sequential; recombinant; 25 °C; concentration(NADPH) 0.00012 M, concentration(Mg2+) 1e-06 to 0.001 M, Km(Mg2+) 0.00042 M
  - reverse direction; cofactor Mn2+; rate law Hill Cooperativity; recombinant; 25 °C; concentration(NADPH) 7.7e-05 M, S_half(Mn2+) 1.7e-05 M, concentration(3-Hydroxy-3-methyl-2-oxobutanoate) 0.00132 M, Hill coefficient(Mn2+) 1.08

Reaction: NADP+ + (R)-2,3-Dihydroxy-3-methylbutanoate <-> H+ + NADPH + 3-Hydroxy-3-methyl-2-oxobutanoate (SABIO-RK)